Reaction: UDPglucose + Pelargonidin 3-O-rutinoside <-> UDP + Pelargonidin 3-O-rutinoside 5-O-beta-D-glucoside (SABIO-RK)
Pathways: Anthocyanin biosynthesis
KEGG Reaction: R06803